Ca2 (MGI:MGI:88269)
Organism: Mus musculus
Type: Gene Ontology causal activity model

Annotated activities:
- Ca2 has carbonate dehydratase activity [direct assay: PMID 14660577]
- Ca2 has carbonate dehydratase activity; occurs in pyramidal neuron [mutant phenotype: PMID 23881097]
- Ca2 acts causally upstream of or within regulation of chloride transport (occurs in neuron) [mutant phenotype: PMID 23881097]
- Ca2 acts causally upstream of or within morphogenesis of an epithelium [mutant phenotype: PMID 16217040]
- Ca2 acts causally upstream of or within secretion [mutant phenotype: PMID 16217040]
- Ca2 acts causally upstream of or within carbon dioxide transport [curator inference, mutant phenotype: PMID 14660577, PMID 16217040]
- Ca2 acts causally upstream of or within positive regulation of synaptic transmission, GABAergic (occurs in pyramidal neuron) [genetic interaction: PMID 23881097]
- Ca2 acts causally upstream of or within regulation of pH [curator inference: PMID 14660577]
- Ca2 acts causally upstream of or within intracellular pH reduction (occurs in pyramidal neuron) [mutant phenotype: PMID 23881097]
Other statements:
- Ca2 (located in cytosol (part of ameloblast)) [direct assay: PMID 24789143]
- Ca2 (located in cytosol (part of neuron)) [direct assay: PMID 23881097]
- Ca2 (located in myelin sheath) [direct assay: PMID 14600151]